Pathway: fatty acid metabolism
Organism: Yarrowia lipolytica (strain CLIB 122 / E 150) (Yeast) (Candida lipolytica)

Class: Lipid metabolism

Member: 3-ketoacyl-CoA thiolase, peroxisomal, gene POT1 (YALI0E18568g), UniProt Q05493, EC 2.3.1.16
  an acyl-CoA + acetyl-CoA = a 3-oxoacyl-CoA + CoA [RHEA:21564]
  Location: Peroxisome
  Function: Responsible for the thiolytic cleavage of straight chain 3-keto fatty acyl-CoAs (3-oxoacyl-CoAs).
  Evidence for the pathway: by similarity
